base-degraded thiamin salvage

Organism: Saccharomyces cerevisiae S288C
Source: YeastCyc 27.5

Steps:
1. formylaminopyrimidine + H2O => aminomethylpyrimidine + formate (EC 3.5.1; RXN-12612)
   no enzyme is linked to this step in the database
2. aminomethylpyrimidine + H2O => 4-amino-2-methyl-5-pyrimidinemethanol + ammonium (EC 3.5.99.2; RXN-12613)
   enzyme: thiaminase II, encoded by THI20 (YOL055C); evidence: experimental, PMID 15967475, 21904031

Genes (1): THI20

Identifier: PWY-6899
Synonyms: formylaminopyrimidine salvage
Pathway class: Thiamine Diphosphate Salvage
Linked pathways: 4-amino-2-methyl-5-pyrimidinemethanol -> thiamin salvage IV -> hydroxymethylpyrimidine salvage; formylaminopyrimidine -> import from soil; thiamine -> salvage
Evidence: experimental
References: PMID 15967475, 18028398, 21904031

Summary:
General Background

Thiamin diphosphate, also known as vitamin B1, is known to play a fundamental role in energy metabolism. It is an essential cofactor for a variety of enzymes such as transketolase, pyruvate dehydrogenase, pyruvate decarboxylase, and α-ketoglutarate dehydrogenase [PMID 15326535]. Its discovery followed from the original early research on the anti-beriberi factor found in rice bran. Beriberi, a neurological disease, was particularly prevalent in Asia, where the refining of rice resulted in the removal of the thiamin-containing husk. Thiamin is synthesized de novo by microorganisms, plants and some lower eukaryotes (e.g. Plasmodium), but not by higher eukaryotes, which must obtain it through their diet.

About This Pathway

Since the de novo biosynthesis of thiamine diphosphate is a very complex process, many organisms possess various salvage pathways that enable them to rescue thiamin fragments obtained from the environment. This pathway describes the salvage of base-degraded thiamin compounds, and starts with formylaminopyrimidine, a compound that is generated by base-mediated degradation of the thiazolium moiety of thiamin [PMID 17618314].

Formylaminopyrimidine is transported into the cell and deformylated by N-formyl-4-amino-5-aminomethyl-2-methylpyrimidine deformylase (G-14641). The resulting aminomethylpyrimidine is converted to 4-amino-2-methyl-5-pyrimidinemethanol (HMP) by 4-amino-5-aminomethyl-2-methylpyrimidine hydrolase (TenA, thiaminase II). The salvaged HMP is then phosphorylated to form 4-amino-2-methyl-5-(diphosphomethyl)pyrimidine, which is incorporated into the de novo thiamin biosynthetic pathway [PMID 18054064].

In Saccharomyces cerevisiae the trifunctional fusion protein THI20p is also able to hydrolyze aminomethylpyrimidine to form 4-amino-2-methyl-5-pyrimidinemethanol in this salvage pathway. The enzyme which exhibits HMP/HMP-P kinase and thiaminase II activity was a puzzle for a long time as it apparently fuses thiamine biosynthetic and degradation activities in one enzyme. However, those activities, encoded by several monomers in bacteria, fit well in the thiamine salvage pathway as they hydrolyze thiamine and similar compounds, e.g. aminomethylpyrimidine to 4-amino-2-methyl-5-pyrimidinemethanol which is immediately phosphorylated by the HMP/HMP-P kinase activity of the same protein [PMID 15967475, 18028398, 21904031]. 

The key enzyme in this pathway, thiaminase II, was considered a thiamin degradation enzyme for a long time after its discovery [PMID 13243520], since it is able to catalyze the hydrolysis of thiamine to its thiazole and pyrimidine components. Its true nature as a salvage enzyme was revealed only five decades later [PMID 17618314].
